L-glutamine degradation I

Source: MetaCyc pathway diagram

Identifier: GLUTAMINDEG-PWY

Processes:
1. gln + H2O => ammonium + glu
   catalysed by: glutaminase (needs or is activated by sulfate, arsenate, phosphate); GlsA (inhibited by phosphate, Mn2+, Mg2+, ampicillin); AsnB; YneH (needs or is activated by glu, diphosphate, AMP, borate, Mn2+, Mg2+, triphosphate, Ca2+) (inhibited by ATP, NAD+, NADPH, NADH, NADP+, glu, adenosine tetraphosphate, ADP, borate); glutaminase, liver isoform (needs or is activated by ammonium [mitochondrion]); YbaS (inhibited by Cu2+, glu, γ-glutamyl-ethylamide, 6-diazo-5-oxonorleucine, Pb2+, Ag+, p-hydroxymercuribenzoate, Hg2+, N5-methyl-L-glutamine); glutaminase, kidney isoform (needs or is activated by phosphate); pyridoxal 5'-phosphate synthase complex (YMR096W, YMR095C) (inhibited by 6-diazo-5-oxonorleucine); GlsF; GlsB (inhibited by phosphate, Mn2+, Mg2+)
